mom-1, Protein MOM-1 (Caenorhabditis elegans)

Lipid-related gene in the LIPID MAPS Proteome Database (LMP007890). Gene ID 180904. UniProt Q22329.

Synonyms: CELE_T07H6.2
Disruption Phenotype: Defects in endoderm development, blastomere differentiation and mitotic spindle axis formation.
Function: Implicated in the Wnt signaling pathway. Thought to be involved in lipid modification of Wnt proteins. Has a role in cell specification, specifically in blastomere signaling. Involved in cytosketetal polarity. Required for the orientation of mitotic spindle axis. {ECO:0000269 PubMed:10444600, ECO:0000269 PubMed:15020416, ECO:0000269 PubMed:9288750}.
Similarity: Belongs to the membrane-bound acyltransferase family. Porcupine subfamily.
Subcellular Location: Membrane ; Multi-pass membrane protein .
GO function: O-acyltransferase activity (ISM); Wnt-protein binding (ISS)
GO process: asymmetric protein localization involved in cell fate determination (IMP); embryo development ending in birth or egg hatching (IMP); embryonic morphogenesis (IMP); endodermal cell fate specification (IMP); protein palmitoylation (ISS); regulation of asymmetric cell division (IMP); regulation of Wnt signaling pathway by Wnt protein secretion (ISS); segment polarity determination (IEA); Wnt signaling pathway, regulating spindle positioning (IMP)
GO component: integral component of endoplasmic reticulum membrane (ISS)
Domains: Membrane bound O-acyl transferase, MBOAT